UDP-4-deoxy-4-formamido-beta-L-arabinose biosynthesis in Pectobacterium carotovorum subsp. carotovorum (strain PC1)

Class: Nucleotide-sugar biosynthesis

Sub-pathway: UDP-4-deoxy-4-formamido-beta-L-arabinose from UDP-alpha-D-glucuronate
Step 1 of 3: Bifunctional polymyxin resistance protein ArnA, gene arnA (PC1_2926), UniProt C6DAW5, EC 2.1.2.13, 1.1.1.305
  UDP-alpha-D-glucuronate + NAD(+) = UDP-beta-L-threo-pentopyranos-4-ulose + CO2 + NADH [RHEA:24702]
  UDP-4-amino-4-deoxy-beta-L-arabinose + (6R)-10-formyltetrahydrofolate = UDP-4-deoxy-4-formamido-beta-L-arabinose + (6S)-5,6,7,8-tetrahydrofolate + H(+) [RHEA:24706]
  Evidence for the pathway: by sequence model
Step 2 of 3: UDP-4-amino-4-deoxy-L-arabinose--oxoglutarate aminotransferase, gene arnB (PC1_2928), UniProt C6DAW7, EC 2.6.1.87
  UDP-4-amino-4-deoxy-beta-L-arabinose + 2-oxoglutarate = UDP-beta-L-threo-pentopyranos-4-ulose + L-glutamate [RHEA:24710]
  Cofactors: pyridoxal 5'-phosphate
  Function: Catalyzes the conversion of UDP-4-keto-arabinose (UDP-Ara4O) to UDP-4-amino-4-deoxy-L-arabinose (UDP-L-Ara4N). The modified arabinose is attached to lipid A and is required for resistance to polymyxin and cationic antimicrobial peptides.
  Evidence for the pathway: by sequence model
Step 3 of 3: Bifunctional polymyxin resistance protein ArnA, gene arnA (PC1_2926), UniProt C6DAW5, EC 2.1.2.13, 1.1.1.305
  UDP-alpha-D-glucuronate + NAD(+) = UDP-beta-L-threo-pentopyranos-4-ulose + CO2 + NADH [RHEA:24702]
  UDP-4-amino-4-deoxy-beta-L-arabinose + (6R)-10-formyltetrahydrofolate = UDP-4-deoxy-4-formamido-beta-L-arabinose + (6S)-5,6,7,8-tetrahydrofolate + H(+) [RHEA:24706]
  Function: Bifunctional enzyme that catalyzes the oxidative decarboxylation of UDP-glucuronic acid (UDP-GlcUA) to UDP-4-keto-arabinose (UDP-Ara4O) and the addition of a formyl group to UDP-4-amino-4-deoxy-L-arabinose (UDP-L-Ara4N) to form UDP-L-4-formamido-arabinose (UDP-L-Ara4FN). The modified arabinose is attached to lipid A and is required for resistance to polymyxin and cationic antimicrobial peptides.
  Evidence for the pathway: by sequence model
